Curated chemical-gene interactions, Comparative Toxicogenomics Database
Organism: Danio rerio

Effects on cell and tissue processes:
- the compound results in decreased hatching, in Zygote, Embryo, Nonmammalian (PMID 38527925)

Compound: Centella asiatica extract (MeSH C526146)
